Type: protein
Organism: Homo sapiens

Curated causal relations that act on it:
- ATAT1 (Alpha-tubulin N-acetyltransferase 1) stabilizes [this protein] by acetylation.
  Evidence (PMID 29703898; in vitro): Alpha-Tubulin acetyltransferase (alphaTAT1) is the major α-tubulin lysine-40 (K40) acetyltransferase in mammals, nematodes, and protozoa, and its activity plays a conserved role in several microtubule-based processes. The tubulin subunits of microtubules are acetylated, and lysine-40 (K40) of the alpha-tubulin subunit has been identified as an important conserved site of microtubule acetylation (6–8). This modification is considered a hallmark of stable, long-lived microtubules

Regulated entity: TUBA4B
Identifier: Q9H853
Protein name: Tubulin-like protein alpha-4B